# Amyloid-beta protein 42 complex
Organism: Rattus norvegicus
Complex Portal accession: CPX-1110
Also called: beta-amyloid protein 42 homodimer; beta-amyloid protein 42 complex; beta-amyloid-42 complex; beta amyloid protein 42 complex; amyloid-beta-42 complex; amyloid beta protein 42 complex; amyloid-beta protein 42 homodimer; amyloid-beta-42 homodimer; amyloid beta protein 42 homodimer; beta-amyloid-42 homodimer; beta amyloid protein 42 homodimer; Abeta protein 42 complex
Assembly: Homodimer

Protein complex involved in modulation of signaling and synaptic function in the brain, predominantly in the cerebral cortex and hippocampus. May have a role in depressing synaptic activity thus preventing excitotoxicity. Influences synaptic plasticity through various receptors, including NMDAR, mGluR and alpha7 nicotinic acetylcholine receptors (CPX-233). Mediates dendritic spine loss leading to decreased synapse density, inhibition of long-term potentiation (LTP), enhancement of long-term depression (LTD), excessive calcium influx and mitochondrial impairment. May affect metal ion homeostasis by celating synaptic copper, zinc or iron ions. Oligomers of protein 42 only may have positive neurogenetic effects by activating synaptic protein kinases. Mostly found in the extracellular space with a small proportion occurring as membrane-bound species. Dimers and oligomers of soluble amyloid-beta peptides are the main pathogenic species linked to Alzheimer's disease. Insoluble fibrils and plaques form during the latter stages of the disease. Chaperones, such as alphaB-crystallins or clusterin (P05371), bind to misfolded oligomeric species and form long-lived complexes, thereby preventing both their further growth into fibrils and their dissociation into synaptotoxic dimers. Amyloid-beta peptide may act as transcription factor for its own precursor protein App and its cleavage enzyme BACE1 (P56819) initiating a positive feedback mechanism that ultimately leads to amyloidogenesis and Alzheimer's disease.

Properties: Amyloid-beta protein 42 dimers are the smallest synaptotoxic species of the amyloid beta A4 protein and are inherently less thermodynamically stable than their oligomeric forms. Form anti-parallel beta-sheets.

Gene Ontology: negative regulation of Wnt signaling pathway (GO:0030178); extracellular space (GO:0005615); plasma membrane (GO:0005886); negative regulation of dendritic spine maintenance (GO:1902951); negative regulation of long-term synaptic potentiation (GO:1900272); positive regulation of long term synaptic depression (GO:1900454); amyloid-beta complex (GO:0106003); metal ion binding (GO:0046872)

Components:
App processed chain (Amyloid-beta precursor protein, UniProt P08592-PRO_0000000163), 2 copies

PDB structures: 1nmj, 2li9
Evidence: biological system reconstruction evidence based on orthology evidence used in manual assertion (ECO:0005544)
References: PMID 26719327, PMID 15190117, PMID 23106396, PMID 12610652, PMID 18568035, PMID 15447668, PMID 22584060, PMID 21949245, PMID 23907583, PMID 21593310, PMID 22820466, PMID 26898943, PMID 28197076, PMID 22225807